# O-methyltransferase / aklanonic acid methyltransferase
KEGG ortholog K15942
Symbol: snoaC, dnrC, dauC, aknG
EC: 2.1.1.-, 2.1.1.288

[Reactions catalysed]
* Nogalonate + S-Adenosyl-L-methionine <=> Methyl nogalonate + S-Adenosyl-L-homocysteine (R06675)
* Aklanonate + S-Adenosyl-L-methionine <=> Methyl aklanonate + S-Adenosyl-L-homocysteine (R06680)

[Pathways]
* Biosynthesis of type II polyketide products (map01057)
* Metabolic pathways (map01100)
* Biosynthesis of secondary metabolites (map01110)

[Modules]
* Nogalavinone/aklavinone biosynthesis, deoxynogalonate/deoxyaklanonate => nogalavinone/aklavinone (M00781)

[Functional classification]
* KEGG Orthology (KO) > Brite Hierarchies > Protein families: metabolism > Polyketide biosynthesis proteins
* Enzymes > 2. Transferases > 2.1  Transferring one-carbon groups > 2.1.1  Methyltransferases > 2.1.1.288  aklanonic acid methyltransferase
* Polyketide biosynthesis proteins > Polyketide tailoring proteins > Methylase

[References]
* Dickens ML et al. Analysis of clustered genes encoding both early and late steps in daunomycin biosynthesis by Streptomyces sp. strain C5. J Bacteriol 177:536-43 (1995) PMID:7836284
* Ylihonko K et al. A gene cluster involved in nogalamycin biosynthesis from Streptomyces nogalater: sequence analysis and complementation of early-block mutations in the anthracycline pathway. Mol Gen Genet 251:113-20 (1996) PMID:8668120
